Pathway figure: Regulation of mammalian physiology, development, and disease by the sphingosine 1-phosphate and lysophosphatidic acid receptors
Paper: Regulation of mammalian physiology, development, and disease by the sphingosine 1-phosphate and lysophosphatidic acid receptors. Victoria A. Blaho, et al. Chem Rev. ;111(10):6299-6320. PMC3216694, Figure 1
Automatic matches of the figure's words to Homo sapiens gene names (unchecked): LPA, RHO, PC, SRF, CA1, LPP, MAG

Caption: PC, phosphatidylcholine; PE, phosphoethanolamine; PS, phosphatidylserine; PLD, phospholipase D; PLA1/2, phospholipase A1/2; PA, phosphatidic acid; LPC, lysophosphatidylcholine; LPA, lysophosphatidic acid; MAG, monoacylglycerol; LPP, lipid phosphate phosphatase; LDL, low-density lipoprotein; ATX/lysoPLD, autotaxin/lysophospholipase D; AC, adenyl cyclase; cAMP, cyclic adenosine monophosphate; ROCK, RhoA-associated kinase; SRF, serum response factor; PLC, phospholipase C; PKC, protein kinase C; PI3K, phosphoinositide 3-kinase; MAPK, mitogen-activated protein kinase; eNOS, endothelial nitric oxide synthase. Dotted red line indicates suggested LPAR-G-protein coupling pathway.
